Data on one enzyme class from the literature (BRENDA)

Cho, S.H.; Kim, S.Y.; Tomita, T.; Shiraishi, T.; Park, J.S.; Sato, S.; Kudo, F.; Eguchi, T.; Funa, N.; Nishiyama, M.; Kuzuyama, T. Fosfomycin biosynthesis via transient cytidylylation of 2-hydroxyethylphosphonate by the bifunctional Fom1 enzyme (2017), ACS Chem. Biol., 12, 2209-2215 .
Organisms: Streptomyces wedmorensis
Natural substrates and products: 2-hydroxyethylphosphonate + CTP -> cytidine 5'-[[hydroxy(2-hydroxyethyl)phosphonoyl]phosphate] + diphosphate
Metals and ions: Co2+ (required for activity. 5 mM used in assay conditions)
Crystal structure: native enzyme in complex with cytidine 5'-[[hydroxy(2-hydroxyethyl)phosphonoyl]phosphate], hanging drop vapor diffusion method, using 0.1 M HEPES-NaOH (pH 7.5) and 4.5 M NaCl
Cloning: expressed in Escherichia coli BL21-CodonPlus (DE3)-RIL and B834 (DE3) cells
Purification: Ni2+-affinity column chromatography

Enzyme: EC 2.7.7.104: 2-hydroxyethylphosphonate cytidylyltransferase.
MetaCyc pathways: fosfomycin biosynthesis
Cho 2017, Names used: Fom1 (Fom1 contains a cytidylyltransferase domain at its N-terminus); Fom1CyTase